A KEGG ortholog group

Pathways
- MAPK signaling pathway (map04010)
- ErbB signaling pathway (map04012)
- MAPK signaling pathway - fly (map04013)
- Axon regeneration (map04361)
- Toll-like receptor signaling pathway (map04620)
- Fc epsilon RI signaling pathway (map04664)
- TNF signaling pathway (map04668)
- GnRH signaling pathway (map04912)
- Relaxin signaling pathway (map04926)
- Growth hormone synthesis, secretion and action (map04935)
- Alcoholic liver disease (map04936)
- Epithelial cell signaling in Helicobacter pylori infection (map05120)
- Salmonella infection (map05132)
- Yersinia infection (map05135)
- Chagas disease (map05142)
- Hepatitis B (map05161)
- Human T-cell leukemia virus 1 infection (map05166)
- Kaposi sarcoma-associated herpesvirus infection (map05167)
- Epstein-Barr virus infection (map05169)
- Chemical carcinogenesis - reactive oxygen species (map05208)
- Lipid and atherosclerosis (map05417)
- Fluid shear stress and atherosclerosis (map05418)

Functional classification
- KEGG Orthology (KO) > Brite Hierarchies > Protein families: metabolism > Protein kinases
- Enzymes > 2. Transferases > 2.7  Transferring phosphorus-containing groups > 2.7.12  Dual-specificity kinases (those acting on Ser/Thr and Tyr residues) > 2.7.12.2  mitogen-activated protein kinase kinase
- Protein kinases > Serine/threonine kinases: STE group > STE7 family

The ortholog described above: mitogen-activated protein kinase kinase 4
KEGG ortholog K04430
Symbol: MAP2K4, MKK4
EC: 2.7.12.2

Genes in model organisms
- Homo sapiens (human): MAP2K4
- Mus musculus (house mouse): Map2k4
- Drosophila melanogaster (fruit fly): Mkk4
- Caenorhabditis elegans (nematode): mkk-4, sek-6, sek-3
- Rattus norvegicus (rat): Map2k4
- Danio rerio (zebrafish): map2k4a, map2k4b

Cross-references
- GO: 0004708

References
- Lin A et al. Identification of a dual specificity kinase that activates the Jun kinases and p38-Mpk2. Science 268:286-90 (1995) PMID:7716521
